Reaction: 2-C-methyl-D-erythritol 2,4-cyclic diphosphate (MNXM1168) + 2 Flavodoxin reduced (MNXM6271) = 1-hydroxy-2-methyl-2-(E)-butenyl 4-diphosphate (MNXM1370497) + 2 Flavodoxin semi oxidized (MNXM145809) + H2O (WATER)
Not balanced or not checked.

The same reaction in each source database:
- BiGG: 2 Flavodoxin semi oxidized + 1-hydroxy-2-methyl-2-(E)-butenyl 4-diphosphate + H2O H2O = 2-C-methyl-D-erythritol 2,4-cyclodiphosphate + 2 Flavodoxin reduced + H+

Names: 2C-methyl-D-erythritol 2,4 cyclodiphosphate dehydratase

Source identifiers: BiGG MECDPDH5
MetaNetX MNXR101450
